Pathway figure: Oncostatin M signaling pathway- NetSlim (http://www.netpath.org/netslim/NetSlim_114) map generated to graphically represent the different reactions induced by OSM in various cell types
Paper: Signaling network of Oncostatin M pathway. Gourav Dey, et al. J Cell Commun Signal. 2013 Jun;7(2):103-108. PMC3660694, Fig. 1
Automatic matches of the figure's words to Homo sapiens gene names (unchecked): OSM, LIFR, IL6ST, OSMR, JAK2, PTK2B, JAK3, SOCS3, GRB2, IRS1, SRC, SOS1, SHC1, PXN, RAF1, HRAS, CASP3, KRAS, CASP7, PRKCD, CASP9, PRKCA, PRKCB, RICTOR, MTOR, PRKCE, PRKCH, MAPK1, NFKBIA, MAPK9, MAPK3, STAT1, STAT3, RELA, NFKB1, PIAS3, CDKN1B, CREB1, CEBPB, FOS, JUNB, JUND, EGR1, LDLR, VEGFA, TP53, SERPINE1, MMP3, MMP13, TIMP3

Caption: Schematic representation of Oncostatin M signaling pathway- NetSlim (http://www.netpath.org/netslim/NetSlim_114) map generated to graphically represent the different reactions induced by OSM in various cell types
